Organism: Homo sapiens

Receptors in cell-cell communication lists:
[this ligand] (Protocadherin beta-1): listed by CellChatDB v2, ConnectomeDB2025; PCDH signalling; cell-cell contact; inferred from the human pair; PMID 35253643, 32694982, 25171406

Ligand: PCDHB1
Protein name: Protocadherin beta-1